2-Methylcitrate (cpd01501) in ModelSEED biochemistry

formula C7H7O7, charge -3, mass 203.0; SMILES C[C@H](C(=O)[O-])C(O)(CC(=O)[O-])C(=O)[O-]; InChIKey YNOXCRMFGMSKIJ-WVBDSBKLSA-K

Synonyms: (2R,3S)-2-Hydroxybutane-1,2,3-tricarboxylate; 2-Hydroxybutane-1,2,3-tricarboxylate; 2-methyl-citrate

KEGG C02225; BiGG 2mcit

Formed in:
- 2-Methylcitrate [inside] <=> 2-Methylcitrate [outside] (rxn09805)
Consumed in:
- CoA + H+ + 2-Methylcitrate <=> H2O + Oxaloacetate + Propionyl-CoA (rxn00679, EC 2.3.3.5, 4.1.3.31)
- 2-Methylcitrate <=> H2O + cis-2-Methylaconitate (rxn03060, EC 4.2.1.79)
- 2-Methylcitrate <=> Methylisocitrate (rxn05745)
- 2-Methylcitrate <=> Pyruvate + Succinate (rxn09402, EC 4.1.3.30)